CDP-4-dehydro-3,6-dideoxy-D-glucose (cpd02638) in ModelSEED biochemistry

formula C15H21N3O14P2, charge -2, mass 529.0; SMILES C[C@H]1O[C@H](OP(=O)([O-])OP(=O)([O-])OC[C@H]2O[C@@H](n3ccc(N)nc3=O)[C@H](O)[C@@H]2O)[C@H](O)CC1=O; InChIKey DATWFRMXXZBEPM-SNAICPSHSA-L

Synonyms: CDP-3,6-dideoxy-D-glycero-D-glycero-4-hexulose; CDP-3,6-dideoxy-D-erythro-hexos-4-ulose; CDP-4-dehydro-3,6-dideoxy-alpha-D-glucose; CDP-4-keto-3,6-dideoxy-D-xylo--4-hexulose; CDP-4-keto-3,6-dideoxy-D-xylo-4-hexulose; cytidine 5'-[3-(3,6-dideoxy-alpha-D-erythro-hexopyranosyl-4-ulose) diphosphate]

KEGG C04297; MetaCyc CPD-1078; ChEBI 70783

Consumed in:
- H2O + NAD + CDP-4-dehydro-3,6-dideoxy-D-glucose <=> NADH + H+ + CDP-4-dehydro-6-deoxy-D-glucose (rxn02432, EC 1.17.1.1)
- H2O + NADP + CDP-4-dehydro-3,6-dideoxy-D-glucose <=> NADPH + H+ + CDP-4-dehydro-6-deoxy-D-glucose (rxn02433, EC 1.17.1.1)
- NADPH + H+ + CDP-4-dehydro-3,6-dideoxy-D-glucose <=> NADP + CDPparatose (rxn02974, EC 1.-.-.-, 1.1.1.342)
- NADPH + H+ + CDP-4-dehydro-3,6-dideoxy-D-glucose <=> NADP + CDP-abequose (rxn13999, EC 1.1.1.-, 1.1.1.341)
- CDP-4-dehydro-3,6-dideoxy-D-glucose <=> CDP-4-dehydro-3,6-dideoxy-D-glucose epimer (rxn14203, EC 5.1.3.-, 5.1.3.M5)
- H2O + CDP-4-dehydro-3,6-dideoxy-D-glucose + NAD-P-OR-NOP <=> H+ + CDP-4-dehydro-6-deoxy-D-glucose + NADH-P-OR-NOP (rxn17146, EC 1.17.1.1)
- H+ + CDP-4-dehydro-3,6-dideoxy-D-glucose + NADH-P-OR-NOP <=> CDPparatose + NAD-P-OR-NOP (rxn25403)
- NADH + H+ + CDP-4-dehydro-3,6-dideoxy-D-glucose <=> NAD + CDP-abequose (rxn30463)
- NADH + H+ + CDP-4-dehydro-3,6-dideoxy-D-glucose <=> NAD + CDPparatose (rxn37408)